# Chloroquine
KEGG drug group DG01014

[Members]
- D02366  Chloroquine (USP/INN)
- D02125  Chloroquine phosphate (USP)  <US>
- D03469  Chloroquine hydrochloride (USP)
- D07680  Chloroquine sulfate

[Comment]
- ATC code: P01BA01
